MNXR118334: reaction in the MetaNetX namespace

Reaction: 6-hydroxy-allocryptopine + an oxidized flavin + H2O = allocryptopine + a reduced flavin + O2
Not balanced or not checked.
Compounds:
- 6-hydroxy-allocryptopine (MNXM114602; metacycM:CPD-14846), C21H23NO6, charge 0, SMILES COC1=CC=C2CC(=O)C3=C(C=C4OCOC4=C3)CC(O)N(C)CC2=C1OC
- an oxidized flavin (MNXM729100; chebi:60531), C12H8N4O2*, charge -1, SMILES [*]N1C2=CC(C)=C(C)C=C2N=C2C(=O)[N-]C(=O)N=C21
- H2O (WATER; mnx:WATER), H2O, charge 0, SMILES [H]O[H]
- allocryptopine (MNXM3902; chebi:17390), C21H23NO5, charge 0, SMILES COC1=CC=C2CC(=O)C3=C(C=C4OCOC4=C3)CCN(C)CC2=C1OC
- a reduced flavin (MNXM728238; chebi:62787), C12H11N4O2*, charge 0, SMILES [*]N1C2=CC(C)=C(C)C=C2NC2=C1NC(=O)NC2=O
- O2 (MNXM735438; chebi:15379), O2, charge 0, SMILES O=O
EC numbers: 1.14.14

The same reaction in each source database:
- MetaCyc RXN-13828: allocryptopine + a reduced [NADPH-hemoprotein reductase] + dioxygen => 6-hydroxy-allocryptopine + an oxidized [NADPH-hemoprotein reductase] + H2O
